L-methionine biosynthesis I

Organism: Escherichia coli K-12 MG1655
Source: EcoCyc 27.1

Reactions in order:
1. L-homoserine + succinyl-CoA => O-succinyl-L-homoserine + coenzyme A (EC 2.3.1.46; HOMSUCTRAN-RXN)
   enzyme: homoserine O-succinyltransferase, encoded by metA (b4013); inhibited by iodoacetamide, S-adenosyl-L-methionine (allosteric), L-methionine (allosteric), diethylpyrocarbonate, α-methylmethionine; Km coenzyme A 640 µM, L-homoserine 720 µM, L-homoserine 1600 µM, O-succinyl-L-homoserine 3500 µM, succinyl-CoA 170 µM, succinyl-CoA 280 µM, L-homoserine 380 µM; kcat O-succinyl-L-homoserine 5.23 /s, succinyl-CoA 24 /s, succinyl-CoA 25.7 /s; evidence: experimental, PMID 10572016. Note: The enzyme employs a ping-pong mechanism in which the succinyl group of succinyl-CoA is first transferred to the enzyme, forming a succinyl-enzyme intermediate, and then transferred to homoserine to form the product O-succinylhomoserine. The equilibrium constant for the reaction strongly favored production of O-succinylhomoserine from succinyl-CoA [PMID 10572016].
2. L-cysteine + O-succinyl-L-homoserine <=> H+ + succinate + L-cystathionine (EC 2.5.1.48; O-SUCCHOMOSERLYASE-RXN)
   enzyme: O-succinylhomoserine(thiol)-lyase, encoded by metB (b3939); cofactors: pyridoxal 5'-phosphate; Km L-cysteine 50 µM, O-succinyl-L-homoserine 1000 µM; evidence: experimental, PMID 2405903, 14503880. Note: In this γ-replacement reaction the succinyl group of O-succinyl-L-homoserine is displaced by the thiol of L-cysteine to produce L-cystathionine [PMID 14503880]. There was no product inhibition with either L-cystathionine or succinate [PMID 2405903].
3. L-cystathionine + H2O => ammonium + pyruvate + L-homocysteine (EC 4.4.1.13; CYSTATHIONINE-BETA-LYASE-RXN)
   enzyme: cystathionine β-lyase, encoded by malY (b1622); cofactors: pyridoxal 5'-phosphate; Km L-cystine 1700 µM; evidence: experimental, PMID 7665481
   enzyme: cystathionine β-lyase, encoded by metC (b3008); cofactors: pyridoxal 5'-phosphate; inhibited by aminoethoxyvinylglycine (competitive), L-cysteine (competitive), trifluoroalanine (irreversible), trifluoroalanine; Km L-cystathionine 390 µM, O-acetyl-L-serine 2180 µM, L-cystathionine 230 µM, L-cystathionine 116 µM, L-cystathionine 40 µM, L-cystathionine 180 µM; kcat L-cystathionine 90 /s, O-acetyl-L-serine 0.28 /s, L-cystathionine 35 /s, L-cystathionine 54.5 /s, L-cystathionine 34.1 /s; evidence: experimental, PMID 3513164, 14171258, 5332398, 7049234, 3307782, 9376370, 19370061, 20014435, 21958132, 23969077, 27474741
4. L-homocysteine + an N5-methyl-tetrahydrofolate => L-methionine + a tetrahydrofolate-glutamate (EC 2.1.1.13; HOMOCYSMETB12-RXN)
   enzyme: cobalamin-dependent methionine synthase, encoded by metH (b4019); cofactors: cob(I)alamin, Zn2+; inhibited by nitrous oxide (irreversible), tetrahydropteroyl mono-L-glutamate, L-methionine; Km L-homocysteine 15 µM, an N5-methyl-tetrahydrofolate 35 µM, L-homocysteine 0.8 µM, an N5-methyl-tetrahydrofolate 27.8 µM; kcat an N5-methyl-tetrahydrofolate 18.8 /s; evidence: experimental, PMID 17567043, 9201956, 17924667, 9250984, 8572314, 2668277, 4154078, 2271698, 8142373, 8142374, 8652589, 8652590, 9398304. Note: The enzyme from E. coli B, which is nearly identical to that from E. coli K-12, has been purified and analyzed in [PMID 5337044, 4886251, 4886252, 3536916, 2853966].  In the course of catalysis, the methyl group is first transferred to the cobalamin cofactor, forming methylcob(III)alamin. From there, the methyl group is transferred to L-homocysteine, forming L-methionine.   Nitrous oxide is degraded by a one-electron reduction via oxidation of cob(I)alamin to cob(II)alamin [PMID 8142373], which appears to release a potent oxidant that irreversibly damages the C-terminal AdoMet-binding domain [PMID 8142374].
5. N5-methyl--tetrahydropteroyl tri-L-glutamate + L-homocysteine => L-methionine + tetrahydropteroyl tri-L-glutamate (EC 2.1.1.14; HOMOCYSMET-RXN)
   enzyme: cobalamin-independent homocysteine transmethylase, encoded by metE (b3829); cofactors: Zn2+; inhibited by 5-methyl-tetrahydropteroyl-α-glutamylglutamate, pteroyl-γ-glutamyl-γ-glutamylglutamate (competitive), tetrahydropteroyl-α-glutamylglutamate (competitive), EDTA; evidence: experimental, PMID 4904482. Note: Enzyme activity required the presence of inorganic phosphate in the reaction mixture and was stimulated by the divalent cations Mg2+ or Mn2+. Ca2+ was less effective and Ba2+ Co2+ Fe2+ and Zn2+ were not effective. Enzyme activity was nonspecifically inhibited by high ionic strength. Monoglutamate and diglutamate folate derivatives could not replace the triglutamate folate derivative as a methyl donor. Cysteine, β-mercaptoethanol, or dithiothreitol could not replace homocysteine as a methyl acceptor [PMID 4904482, 5319972].
   follows step 3

Genes (6): metA, metB, malY, metC, metH, metE

Identifier: HOMOSER-METSYN-PWY
Synonyms: L-methionine biosynthesis from L-homoserine; L-methionine biosynthesis by transsulfuration
Pathway class: L-methionine De Novo Biosynthesis
Part of: superpathway of L-homoserine and L-methionine biosynthesis; superpathway of L-lysine, L-threonine and L-methionine biosynthesis I
Linked pathways: L-cysteine -> L-cysteine biosynthesis I; L-homoserine -> L-homoserine biosynthesis
Evidence: experimental

Summary:
General Background

Methionine can be biosynthesized by microorganisms and plants, although mammals cannot biosynthesize methionone de novo. Methionine is required for many important cellular functions. It is a basic building block of proteins and is required for the initiation of protein synthesis (via N-formyl-L- methionine). Methionine is also used in the synthesis of S-adenosyl-L-methionine which is the major methyl group donor in cellular metabolism. S-adenosyl-L-methionine is also utilized in pathways such as autoinducer AI-2 biosynthesis I and spermidine biosynthesis I.

Some bacteria including Escherichia coli synthesize methionine using organic sulfur through transsulfuration of O-acylated homoserine with cysteine to form cystathionine. Cystathionine is then cleaved to homocysteine, and methylated to methionine as shown in this pathway [PMID 3309561]. Other bacteria, yeast and fungi can use a different route in which they directly assimilate inorganic sulfur by a sulfhydrylation (see MetaCyc pathways assimilatory sulfate reduction I, L-homocysteine biosynthesis and L-methionine biosynthesis III). While many organisms seem to contain both routes for methionine biosynthesis, in E. coli and other enteric bacteria only the transsulfuration pathway is used. Reviewed in Greene, R.C. (1996) "Biosynthesis of Methionine" in pp. 542-560).

The O-acyl group of homoserine is a succinyl group in enteric bacteria and some other Gram-negative bacteria, such as Pseudomanas aeruginosa and Pseudomonas putida. It is an acetyl group in fungi, yeast, and most Gram-positive bacteria ([PMID 10482527, 3309561, 9409150]). In both routes homocysteine is methylated to methionine via either a cobalamin-independent enzyme, or a cobalamin-dependent enzyme, depending upon the species or growth conditions [PMID 12948640, 9409150].

About This Pathway

The de novo biosynthesis of methionine is an energy-costly process involving inputs from several other pathways. The carbon skeleton of methionine is derived from aspartate (see pathway L-homoserine biosynthesis). The sulfur is derived from cysteine (see pathway L-cysteine biosynthesis I) which derives its sulfur from sulfate assimilation (see pathway assimilatory sulfate reduction I). The methyl group is derived from serine via one-carbon metabolism (see pathways folate transformations III (E. coli) and folate polyglutamylation). Methionine is also converted to S-adenosyl-L-methionine, a methyl group donor, by the product of gene metK (see pathway S-adenosyl-L-methionine salvage I). The main steps of methionine biosynthesis from homoserine are shown here.

Homoserine is first activated by O-succinylation in a reaction catalyzed by MetA. The product O-succinyl-L-homoserine combines with cysteine to form cystathionine in a reaction catalyzed by MetB. Lyase cleavage of cystathionine by MetC forms homocysteine. This β-cystathionase activity can also be supplied by MalY as demonstrated in vivo by the ability of constitutive MalY expression to complement metC mutants auxotrophic for methionine [PMID 7665481]. Homocysteine is subsequently methylated by either MetH or MetE to produce methionine. In E. coli MetH can function only in the presence of exogenously supplied vitamin B12 (cobalamin), which represses MetE expression. B12 is likely to be available in the gut. In the absence of exogenously supplied B12, MetE catalyzes this final step of de novo methionine biosynthesis. Although the pathway is largely regulated at the transcriptional level, feedback inhibition of the first enzyme homoserine O-succinyltransferase (MetA) by methionine and S-adenosyl-L-methionine has been shown.

Under stressful conditions there is further regulation of the pathway enzymes. Under heat-shock conditions growth is slowed due to the thermal instability of MetA. Oxidative stress affects MetE which contains an oxidation-sensitive cysteine residue at position 645 near the active site. Oxidation of methionone itself can also occur although the cell contains methionine sufloxide reductases MsrA and MsrB to combat this. Weak organic acids also generate oxidative stress, with more complex effects. Sulfur limitation depletes homocysteine which serves as a coactivator for MetR activation of MetE expression. 

Due to the absence of this pathway in mammals, some of the bacterial biosynthetic enzymes are potential drug targets [PMID 15155634].

Although methionine is used as a food additive and a medication, its industrial scale production in microorganisms has not yet been achieved due to the complexity and strong regulation of its biosynthetic pathway [PMID 15933025]. The main factor limiting the biosynthesis of L-methionine in E. coli is the availability of an N5-methyl-tetrahydrofolate. Maximal production of L-methionine (20.89 g/L) was achieved using the following modifications designed to increase the availability of an N5-methyl-tetrahydrofolate: inactivation of EC 4.3.1.17 (SdaA, SdaB, TdcB, and TdcG), addition of exogenous EC 2.1.2.1 (GlyA), and overexpression of EC 1.5.1.3 (FolA) and EC 1.5.1.54 (metF) [PMID 37220602].

Reviews: Hondrop, E.R. and R.G. Matthews (2006) "Methionine" EcoSal 3.6.1.7, [PMID 24939187]
